Reaction catalysed:
- (R)-4'-phosphopantetheine + ATP + H(+) = 3'-dephospho-CoA + diphosphate
Rhea reactions: (R)-4'-phosphopantetheine + ATP + H(+) = 3'-dephospho-CoA + diphosphate (RHEA:19801)
Cofactors recorded on its proteins: Mg(2+) (661), Mn(2+) (2)
Pathways recorded on its proteins:
- Cofactor biosynthesis; coenzyme A biosynthesis; CoA from (R)-pantothenate (668)
- Cofactor biosynthesis; coenzyme A biosynthesis (15)

- Limosilactobacillus reuteri subsp. reuteri (strain JCM 1112) (Lactobacillus reuteri): coaD (B2G6Q2)
- Listeria innocua serovar 6a (strain ATCC BAA-680 / CLIP 11262): coaD (Q929W5)
- Listeria monocytogenes serotype 4a (strain HCC23): coaD (B8DH77)
- Listeria monocytogenes serotype 4b (strain CLIP80459): coaD (C1KX05)
- Listeria monocytogenes serotype 4b (strain F2365): coaD (Q71XW2)
- Listeria monocytogenes serovar 1/2a (strain ATCC BAA-679 / EGD-e): coaD (Q8Y5K7)
- Listeria welshimeri serovar 6b (strain ATCC 35897 / DSM 20650 / CCUG 15529 / CIP 8149 / NCTC 11857 / SLCC 5334 / V8): coaD (A0AKF8)
- Lysinibacillus sphaericus (strain C3-41): coaD (B1HPW8)
- Macrococcoides caseolyticum (strain JCSC5402) (Macrococcus caseolyticus): coaD (B9EB42)
- Malacoplasma penetrans (strain HF-2) (Mycoplasma penetrans): coaD (Q8EUG2)
- Mannheimia succiniciproducens (strain KCTC 0769BP / MBEL55E): coaD (Q65R52)
- Maridesulfovibrio salexigens (strain ATCC 14822 / DSM 2638 / NCIMB 8403 / VKM B-1763) (Desulfovibrio salexigens): coaD (C6BXG1)
- Marinobacter nauticus (strain ATCC 700491 / DSM 11845 / VT8) (Marinobacter aquaeolei): coaD (A1U6M5)
- Mesorhizobium japonicum (strain LMG 29417 / CECT 9101 / MAFF 303099) (Mesorhizobium loti (strain MAFF 303099)): coaD (Q98M51)
- Methanocaldococcus jannaschii (strain ATCC 43067 / DSM 2661 / JAL-1 / JCM 10045 / NBRC 100440) (Methanococcus jannaschii): coaD (Q58436)
- Methanopyrus kandleri (strain AV19 / DSM 6324 / JCM 9639 / NBRC 100938): coaD (Q8TGY4)
- Methanosarcina acetivorans (strain ATCC 35395 / DSM 2834 / JCM 12185 / C2A): coaD (Q8TK70)
- Methanosarcina barkeri (strain Fusaro / DSM 804): coaD (Q46A30)
- Methanosarcina mazei (strain ATCC BAA-159 / DSM 3647 / Goe1 / Go1 / JCM 11833 / OCM 88) (Methanosarcina frisia): coaD (Q8PZN4)
- Methanothermobacter thermautotrophicus (strain ATCC 29096 / DSM 1053 / JCM 10044 / NBRC 100330 / Delta H) (Methanobacterium thermoautotrophicum): coaD (O27918)
- Methylacidiphilum infernorum (isolate V4) (Methylokorus infernorum (strain V4)): coaD (B3DYW1)
- Methylobacillus flagellatus (strain ATCC 51484 / DSM 6875 / VKM B-1610 / KT): coaD (Q1H3D2)
- Methylobacterium nodulans (strain LMG 21967 / CNCM I-2342 / ORS 2060): coaD (B8IK26)
- Methylobacterium radiotolerans (strain ATCC 27329 / DSM 1819 / JCM 2831 / NBRC 15690 / NCIMB 10815 / 0-1): coaD (B1LVR4)
- Methylobacterium sp. (strain 4-46): coaD (B0UP59)
- Methylocella silvestris (strain DSM 15510 / CIP 108128 / LMG 27833 / NCIMB 13906 / BL2): coaD (B8EIU8)
- Methylococcus capsulatus (strain ATCC 33009 / NCIMB 11132 / Bath): coaD (Q60CN9)
- Micrococcus luteus (strain ATCC 4698 / DSM 20030 / JCM 1464 / CCM 169 / CCUG 5858 / IAM 1056 / NBRC 3333 / NCIMB 9278 / NCTC 2665 / VKM Ac-2230) (Micrococcus lysodeikticus): coaD (C5CAE0)
- Microcystis aeruginosa (strain NIES-843 / IAM M-2473): coaD (B0JPJ2)
- Moorella thermoacetica (strain ATCC 39073 / JCM 9320): coaD (Q2RHB8)
- Mus musculus (Mouse): Coasy (Q9DBL7)
- Mycobacterium avium (strain 104): coaD (A0QJ93)
- Mycobacterium bovis (strain ATCC BAA-935 / AF2122/97): coaD (P0A531)
- Mycobacterium bovis (strain BCG / Pasteur 1173P2): coaD (A1KMV9)
- Mycobacterium bovis (strain BCG / Tokyo 172 / ATCC 35737 / TMC 1019): coaD (C1AG80)
- Mycobacterium leprae (strain TN): coaD (O69466)
- Mycobacterium marinum (strain ATCC BAA-535 / M): coaD (B2HIK6)
- Mycobacterium sp. (strain JLS): coaD (A3PXT6)
- Mycobacterium sp. (strain KMS): coaD (A1UED2)
- Mycobacterium tuberculosis (strain ATCC 25177 / H37Ra): coaD (A5U6X4)
- Mycobacterium tuberculosis (strain ATCC 25618 / H37Rv): coaD (P9WPA5)
- Mycobacterium tuberculosis (strain CDC 1551 / Oshkosh): coaD (P9WPA4)
- Mycobacterium ulcerans (strain Agy99): coaD (A0PQ17)
- Mycobacteroides abscessus (strain ATCC 19977 / DSM 44196 / CCUG 20993 / CIP 104536 / JCM 13569 / NCTC 13031 / TMC 1543 / L948) (Mycobacterium abscessus): coaD (B1MDL6)
- Mycolicibacterium gilvum (strain PYR-GCK) (Mycobacterium gilvum (strain PYR-GCK)): coaD (A4TE51)
- Mycolicibacterium paratuberculosis (strain ATCC BAA-968 / K-10) (Mycobacterium paratuberculosis): coaD (Q73VL1)
- Mycolicibacterium smegmatis (strain ATCC 700084 / mc(2)155) (Mycobacterium smegmatis): coaD (A0QV16)
- Mycolicibacterium vanbaalenii (strain DSM 7251 / JCM 13017 / BCRC 16820 / KCTC 9966 / NRRL B-24157 / PYR-1) (Mycobacterium vanbaalenii): coaD (A1T732)
- Mycoplasma capricolum subsp. capricolum (strain California kid / ATCC 27343 / NCTC 10154): coaD (P45616)
- Mycoplasma mycoides subsp. mycoides SC (strain CCUG 32753 / NCTC 10114 / PG1): coaD (Q6MTX3)
- Mycoplasmopsis pulmonis (strain UAB CTIP) (Mycoplasma pulmonis): coaD (Q98RB3)
- Natranaerobius thermophilus (strain ATCC BAA-1301 / DSM 18059 / JW/NM-WN-LF): coaD (B2A2L7)
- Nautilia profundicola (strain ATCC BAA-1463 / DSM 18972 / AmH): coaD (B9L9C2)
- Neisseria gonorrhoeae (strain ATCC 700825 / FA 1090): coaD (Q5F551)
- Neisseria meningitidis serogroup A / serotype 4A (strain DSM 15465 / Z2491): coaD (P63816)
- Neisseria meningitidis serogroup B (strain ATCC BAA-335 / MC58): coaD (P63817)
- Neisseria meningitidis serogroup C (strain 053442): coaD (A9M0K2)
- Neisseria meningitidis serogroup C / serotype 2a (strain ATCC 700532 / DSM 15464 / FAM18): coaD (A1KW97)
- Nitratidesulfovibrio vulgaris (strain ATCC 29579 / DSM 644 / CCUG 34227 / NCIMB 8303 / VKM B-1760 / Hildenborough) (Desulfovibrio vulgaris): coaD (Q72BV2)
- Nitratidesulfovibrio vulgaris (strain DP4) (Desulfovibrio vulgaris): coaD (A1VDV0)
- Nitrobacter hamburgensis (strain DSM 10229 / NCIMB 13809 / X14): coaD (Q1QMG7)
- Nitrobacter winogradskyi (strain ATCC 25391 / DSM 10237 / CIP 104748 / NCIMB 11846 / Nb-255): coaD (Q3SRN1)
- Nitrosomonas europaea (strain ATCC 19718 / CIP 103999 / KCTC 2705 / NBRC 14298): coaD (Q820N3)
- Nitrosomonas eutropha (strain DSM 101675 / C91 / Nm57): coaD (Q0ADM4)
- Nitrosospira multiformis (strain ATCC 25196 / NCIMB 11849 / C 71): coaD (Q2Y5F0)
- Nocardia farcinica (strain IFM 10152): coaD (Q5YS03)
- Nocardioides sp. (strain ATCC BAA-499 / JS614): coaD (A1SLV0)
- Nostoc punctiforme (strain ATCC 29133 / PCC 73102): coaD (B2J6C6)
- Nostoc sp. (strain PCC 7120 / SAG 25.82 / UTEX 2576): coaD (Q8YN70)
- Oceanobacillus iheyensis (strain DSM 14371 / CIP 107618 / JCM 11309 / KCTC 3954 / HTE831): coaD (Q8ER64)
- Oenococcus oeni (strain ATCC BAA-331 / PSU-1): coaD (Q04EI9)
- Oleidesulfovibrio alaskensis (strain ATCC BAA-1058 / DSM 17464 / G20) (Desulfovibrio alaskensis): coaD (Q310R6)
- Opitutus terrae (strain DSM 11246 / JCM 15787 / PB90-1): coaD (B1ZWG7)
- Oryza sativa subsp. japonica (Rice): Os07g0179400 (Q6ZLC4), Os02g0134000 (B9F2L1)
- Paenarthrobacter aurescens (strain TC1): coaD (A1R7I7)
- Paraburkholderia phymatum (strain DSM 17167 / CIP 108236 / LMG 21445 / STM815) (Burkholderia phymatum): coaD (B2JCN4)
- Paraburkholderia phytofirmans (strain DSM 17436 / LMG 22146 / PsJN) (Burkholderia phytofirmans): coaD (B2SXG0)
- Paraburkholderia xenovorans (strain LB400): coaD (Q145X7)
- Paracoccus denitrificans (strain Pd 1222): coaD (A1BAJ6)
- Parafrankia sp. (strain EAN1pec): coaD (A8L588)
- Parasynechococcus marenigrum (strain WH8102): coaD (Q7U6T8)
- Parvibaculum lavamentivorans (strain DS-1 / DSM 13023 / NCIMB 13966): coaD (A7HXM4)
- Pasteurella multocida (strain Pm70): coaD (Q9CLD4)
- Pectobacterium atrosepticum (strain SCRI 1043 / ATCC BAA-672) (Erwinia carotovora subsp. atroseptica): coaD (Q6DAV2)
- Pectobacterium carotovorum subsp. carotovorum (strain PC1): coaD (C6DIB6)
- Pediococcus pentosaceus (strain ATCC 25745 / CCUG 21536 / LMG 10740 / 183-1w): coaD (Q03F16)
- Pelagibacter ubique (strain HTCC1062): coaD (Q4FLZ4)
- Pelodictyon phaeoclathratiforme (strain DSM 5477 / BU-1): coaD (B4SGQ2)
- Petrotoga mobilis (strain DSM 10674 / SJ95): coaD (A9BIS4)
- Phocaeicola vulgatus (strain ATCC 8482 / DSM 1447 / JCM 5826 / CCUG 4940 / NBRC 14291 / NCTC 11154) (Bacteroides vulgatus): coaD (A6KZR2)
- Photobacterium damsela subsp. piscicida (Pasteurella piscicida): coaD (Q8VW75)
- Photobacterium profundum (strain SS9): coaD (Q6LVM8)
- Photorhabdus laumondii subsp. laumondii (strain DSM 15139 / CIP 105565 / TT01) (Photorhabdus luminescens subsp. laumondii): coaD (Q7MY37)
- Picosynechococcus sp. (strain ATCC 27264 / PCC 7002 / PR-6) (Agmenellum quadruplicatum): coaD (B1XNE8)
- Polynucleobacter asymbioticus (strain DSM 18221 / CIP 109841 / QLW-P1DMWA-1) (Polynucleobacter necessarius subsp. asymbioticus): coaD (A4T072)
- Polynucleobacter necessarius subsp. necessarius (strain STIR1): coaD (B1XS68)
- Porphyromonas gingivalis (strain ATCC 33277 / DSM 20709 / CIP 103683 / JCM 12257 / NCTC 11834 / 2561): coaD (B2RL67)
- Porphyromonas gingivalis (strain ATCC BAA-308 / W83): coaD (Q7MX47)
- Prochlorococcus marinus (strain AS9601): coaD (A2BR50)
- Prochlorococcus marinus (strain MIT 9211): coaD (A9BAE9)
- Prochlorococcus marinus (strain MIT 9215): coaD (A8G4U2)
- Prochlorococcus marinus (strain MIT 9301): coaD (A3PCX3)
- Prochlorococcus marinus (strain MIT 9303): coaD (A2C9T2)
- Prochlorococcus marinus (strain MIT 9312): coaD (Q31AW9)
- Prochlorococcus marinus (strain MIT 9313): coaD (Q7V7L9)
- Prochlorococcus marinus (strain MIT 9515): coaD (A2BWL2)
- Prochlorococcus marinus (strain NATL1A): coaD (A2C247)
- Prochlorococcus marinus (strain NATL2A): coaD (Q46L10)
- Prochlorococcus marinus (strain SARG / CCMP1375 / SS120): coaD (Q7VBZ0)
- Prochlorococcus marinus subsp. pastoris (strain CCMP1986 / NIES-2087 / MED4): coaD (Q7V1I7)
- Prosthecochloris aestuarii (strain DSM 271 / SK 413): coaD (B4S8K5)
- Proteus mirabilis: coaD (Q8RSX4)
- Proteus mirabilis (strain HI4320): coaD (B4F0X7)
- Pseudarthrobacter chlorophenolicus (strain ATCC 700700 / DSM 12829 / CIP 107037 / JCM 12360 / KCTC 9906 / NCIMB 13794 / A6) (Arthrobacter chlorophenolicus): coaD (B8HAB6)
- Pseudoalteromonas atlantica (strain T6c / ATCC BAA-1087): coaD (Q15ZV3)
- Pseudoalteromonas translucida (strain TAC 125): coaD (Q3IHU4)
- Pseudomonas aeruginosa (strain ATCC 15692 / DSM 22644 / CIP 104116 / JCM 14847 / LMG 12228 / 1C / PRS 101 / PAO1): coaD (Q9I6D1)
- Pseudomonas aeruginosa (strain LESB58): coaD (B7V2S6)
- Pseudomonas aeruginosa (strain UCBPP-PA14): coaD (Q02U51)
- Pseudomonas entomophila (strain DSM 28517 / CCUG 61470 / CECT 7985 / L48): coaD (Q1IGF0)
- Pseudomonas fluorescens (strain ATCC BAA-477 / NRRL B-23932 / Pf-5): coaD (Q4K4A7)
- Pseudomonas fluorescens (strain Pf0-1): coaD (Q3K569)
- Pseudomonas fluorescens (strain SBW25): coaD (C3K3N4)
- Pseudomonas putida (strain ATCC 47054 / DSM 6125 / CFBP 8728 / NCIMB 11950 / KT2440): coaD (Q88CQ7)
- Pseudomonas putida (strain ATCC 700007 / DSM 6899 / JCM 31910 / BCRC 17059 / LMG 24140 / F1): coaD (A5WAF7)
- Pseudomonas putida (strain GB-1): coaD (B0KN77)
- Pseudomonas putida (strain W619): coaD (B1J2E9)
- Pseudomonas syringae pv. syringae (strain B728a): coaD (Q4ZM37)
- Pseudomonas syringae pv. tomato (strain ATCC BAA-871 / DC3000): coaD (Q88AH3)
- Pseudothermotoga lettingae (strain ATCC BAA-301 / DSM 14385 / NBRC 107922 / TMO) (Thermotoga lettingae): coaD (A8F4E1)
- Psychromonas ingrahamii (strain DSM 17664 / CCUG 51855 / 37): coaD (A1SR02)
- Pyrobaculum aerophilum (strain ATCC 51768 / DSM 7523 / JCM 9630 / CIP 104966 / NBRC 100827 / IM2): coaD (Q8ZY96)
- Pyrococcus abyssi (strain GE5 / Orsay): coaD (Q9UYT0)
- Pyrococcus furiosus (strain ATCC 43587 / DSM 3638 / JCM 8422 / Vc1): coaD (Q8U1X0)
- Pyrococcus horikoshii (strain ATCC 700860 / DSM 12428 / JCM 9974 / NBRC 100139 / OT-3): coaD (O58358)
- Ralstonia nicotianae (strain ATCC BAA-1114 / GMI1000) (Ralstonia solanacearum): coaD (Q8Y2E6)
- Ralstonia pickettii (strain 12J): coaD (B2UER1)
- Renibacterium salmoninarum (strain ATCC 33209 / DSM 20767 / JCM 11484 / NBRC 15589 / NCIMB 2235): coaD (A9WMZ3)
- Rhizobium etli (strain ATCC 51251 / DSM 11541 / JCM 21823 / NBRC 15573 / CFN 42): coaD (Q2K8D9)
- Rhizobium etli (strain CIAT 652): coaD (B3PZQ8)
- Rhizobium johnstonii (strain DSM 114642 / LMG 32736 / 3841) (Rhizobium leguminosarum bv. viciae): coaD (Q1MGM6)
- Rhizobium leguminosarum bv. trifolii (strain WSM2304): coaD (B5ZPR5)
- Rhizobium meliloti (strain 1021) (Ensifer meliloti) (Sinorhizobium meliloti): coaD (Q92PY8)
- Rhizobium rhizogenes (strain K84 / ATCC BAA-868) (Agrobacterium radiobacter): coaD (B9JFA5)
- Rhizorhabdus wittichii (strain DSM 6014 / CCUG 31198 / JCM 15750 / NBRC 105917 / EY 4224 / RW1) (Sphingomonas wittichii): coaD (A5V280)
- Rhodococcus erythropolis (strain PR4 / NBRC 100887): coaD (C0ZXQ0)
- Rhodococcus jostii (strain RHA1): coaD (Q0S2E4)
- Rhodococcus opacus (strain B4): coaD (C1B2Q0)
- Rhodopirellula baltica (strain DSM 10527 / NCIMB 13988 / SH1): coaD (Q7UKG6)
- Rhodopseudomonas palustris (strain ATCC BAA-98 / CGA009): coaD (Q6N6L4)
- Rhodopseudomonas palustris (strain BisA53): coaD (Q07MY1)
- Rhodopseudomonas palustris (strain BisB18): coaD (Q214P8)
- Rhodopseudomonas palustris (strain BisB5): coaD (Q137B2)
- Rhodopseudomonas palustris (strain HaA2): coaD (Q2IW34)
- Rhodopseudomonas palustris (strain TIE-1): coaD (B3QIM6)
- Rhodospirillum centenum (strain ATCC 51521 / SW): coaD (B6ISP7)
- Rhodospirillum rubrum (strain ATCC 11170 / ATH 1.1.1 / DSM 467 / LMG 4362 / NCIMB 8255 / S1): coaD (Q2RTK2)
- Roseiflexus castenholzii (strain DSM 13941 / HLO8): coaD (A7NK79)
- Roseiflexus sp. (strain RS-1): coaD (A5UWI3)
- Roseobacter denitrificans (strain ATCC 33942 / OCh 114) (Erythrobacter sp. (strain OCh 114)) (Roseobacter denitrificans): coaD (Q164T8)
- Rubrobacter xylanophilus (strain DSM 9941 / JCM 11954 / NBRC 16129 / PRD-1): coaD (Q1AW92)
- Ruegeria pomeroyi (strain ATCC 700808 / DSM 15171 / DSS-3) (Silicibacter pomeroyi): coaD (Q5LRC9)
- Ruegeria sp. (strain TM1040) (Silicibacter sp.): coaD (Q1GHM4)
- Ruminiclostridium cellulolyticum (strain ATCC 35319 / DSM 5812 / JCM 6584 / H10) (Clostridium cellulolyticum): coaD (B8I385)
- Saccharomyces cerevisiae (strain ATCC 204508 / S288c) (Baker's yeast): CAB4 (P53332)
- Salinispora tropica (strain ATCC BAA-916 / DSM 44818 / JCM 13857 / NBRC 105044 / CNB-440): coaD (A4X4F2)
- Salmonella agona (strain SL483): coaD (B5EXD9)
- Salmonella arizonae (strain ATCC BAA-731 / CDC346-86 / RSK2980): coaD (A9MKP0)
- Salmonella choleraesuis (strain SC-B67): coaD (Q57IA8)
- Salmonella dublin (strain CT_02021853): coaD (B5FM58)
- Salmonella enteritidis PT4 (strain P125109): coaD (B5R5F8)
- Salmonella gallinarum (strain 287/91 / NCTC 13346): coaD (B5RGF3)
- Salmonella heidelberg (strain SL476): coaD (B4T9B9)
- Salmonella newport (strain SL254): coaD (B4SXD6)
- Salmonella paratyphi A (strain AKU_12601): coaD (B5BI08)
- Salmonella paratyphi A (strain ATCC 9150 / SARB42): coaD (Q5PC10)
- Salmonella paratyphi B (strain ATCC BAA-1250 / SPB7): coaD (A9MVM9)
- Salmonella paratyphi C (strain RKS4594): coaD (C0Q1W7)
- Salmonella schwarzengrund (strain CVM19633): coaD (B4TZX6)
- Salmonella typhi: coaD (Q8Z2H1)
- Salmonella typhimurium (strain LT2 / SGSC1412 / ATCC 700720): coaD (Q8ZL48)
- Serratia marcescens: coaD (Q9X980)
- Serratia proteamaculans (strain 568): coaD (A8GLE1)
- Shewanella baltica (strain OS155 / ATCC BAA-1091): coaD (A3CYP1)
- Shewanella baltica (strain OS185): coaD (A6WUF6)
- Shewanella baltica (strain OS195): coaD (A9KWX0)
- Shewanella baltica (strain OS223): coaD (B8EDR6)
- Shewanella denitrificans (strain OS217 / ATCC BAA-1090 / DSM 15013): coaD (Q12SS1)
- Shewanella frigidimarina (strain NCIMB 400): coaD (Q07W63)
- Shewanella halifaxensis (strain HAW-EB4): coaD (B0TMZ9)
- Shewanella loihica (strain ATCC BAA-1088 / PV-4): coaD (A3QJB0)
- Shewanella oneidensis (strain ATCC 700550 / JCM 31522 / CIP 106686 / LMG 19005 / NCIMB 14063 / MR-1): coaD (Q8E8I0)
- Shewanella pealeana (strain ATCC 700345 / ANG-SQ1): coaD (A8HA30)
- Shewanella piezotolerans (strain WP3 / JCM 13877): coaD (B8CVD4)
- Shewanella putrefaciens (strain CN-32 / ATCC BAA-453): coaD (A4YCB1)
- Shewanella sediminis (strain HAW-EB3): coaD (A8FPF5)
- Shewanella sp. (strain ANA-3): coaD (A0L2N9)
- Shewanella sp. (strain MR-4): coaD (Q0HDB6)
- Shewanella sp. (strain MR-7): coaD (Q0HPJ5)
- Shewanella sp. (strain W3-18-1): coaD (A1RE18)
- Shewanella woodyi (strain ATCC 51908 / MS32): coaD (B1KL36)
- Shigella boydii serotype 18 (strain CDC 3083-94 / BS512): coaD (B2TTU8)
- Shigella boydii serotype 4 (strain Sb227): coaD (Q31UZ2)
- Shigella dysenteriae serotype 1 (strain Sd197): coaD (Q329M3)
- Shigella flexneri: coaD (P0A6I8)
- Shigella flexneri serotype 5b (strain 8401): coaD (Q0SYG2)
- Shigella sonnei (strain Ss046): coaD (Q3YVZ6)
- Shouchella clausii (strain KSM-K16) (Alkalihalobacillus clausii): coaD (Q5WFE8)
- Sinorhizobium fredii (strain NBRC 101917 / NGR234): coaD (C3MD28)
- Sodalis glossinidius (strain morsitans): coaD (Q2NQU5)
- Solidesulfovibrio magneticus (strain ATCC 700980 / DSM 13731 / RS-1) (Desulfovibrio magneticus): coaD (C4XSE1)
- Sphingopyxis alaskensis (strain DSM 13593 / LMG 18877 / RB2256) (Sphingomonas alaskensis): coaD (Q1GR20)
- Staphylococcus aureus (strain COL): coaD (Q5HGV9)
- Staphylococcus aureus (strain JH1): coaD (A6U0U2)
- Staphylococcus aureus (strain JH9): coaD (A5IS11)
- Staphylococcus aureus (strain MRSA252): coaD (Q6GHW1)
- Staphylococcus aureus (strain MSSA476): coaD (Q6GA90)
- Staphylococcus aureus (strain MW2): coaD (P63820)
- Staphylococcus aureus (strain Mu3 / ATCC 700698): coaD (A7X140)
- Staphylococcus aureus (strain Mu50 / ATCC 700699): coaD (P63818)
- Staphylococcus aureus (strain N315): coaD (P63819)
- Staphylococcus aureus (strain NCTC 8325 / PS 47): coaD (Q2FZF5)
- Staphylococcus aureus (strain Newman): coaD (A6QFX8)
- Staphylococcus aureus (strain USA300 / TCH1516): coaD (A8Z1Q8)
- Staphylococcus aureus (strain USA300): coaD (Q2FHV6)
- Staphylococcus aureus (strain bovine RF122 / ET3-1): coaD (Q2YXA0)
- Staphylococcus carnosus (strain TM300): coaD (B9DPV4)
- Staphylococcus epidermidis (strain ATCC 12228 / FDA PCI 1200): coaD (Q8CSZ5)
- Staphylococcus epidermidis (strain ATCC 35984 / DSM 28319 / BCRC 17069 / CCUG 31568 / BM 3577 / RP62A): coaD (Q5HQ42)
- Staphylococcus haemolyticus (strain JCSC1435): coaD (Q4L5D8)
- Staphylococcus saprophyticus subsp. saprophyticus (strain ATCC 15305 / DSM 20229 / NCIMB 8711 / NCTC 7292 / S-41): coaD (Q49WP9)
- Stenotrophomonas maltophilia (strain K279a): coaD (B2FLW4)
- Stenotrophomonas maltophilia (strain R551-3): coaD (B4SS16)
- Streptococcus agalactiae serotype III (strain NEM316): coaD (Q8E6R1)
- Streptococcus agalactiae serotype Ia (strain ATCC 27591 / A909 / CDC SS700): coaD (Q3K2R6)
- Streptococcus agalactiae serotype V (strain ATCC BAA-611 / 2603 V/R): coaD (Q8E1A6)
- Streptococcus equi subsp. equi (strain 4047): coaD (C0MBZ1)
- Streptococcus equi subsp. zooepidemicus (strain H70): coaD (C0MD70)
- Streptococcus equi subsp. zooepidemicus (strain MGCS10565): coaD (B4U1S8)
- Streptococcus gordonii (strain Challis / ATCC 35105 / BCRC 15272 / CH1 / DL1 / V288): coaD (A8AVZ4)
- Streptococcus mutans serotype c (strain ATCC 700610 / UA159): coaD (Q8DVH2)
- Streptococcus pneumoniae (strain 70585): coaD (C1CA14)
- Streptococcus pneumoniae (strain ATCC 700669 / Spain 23F-1): coaD (B8ZNX4)
- Streptococcus pneumoniae (strain ATCC BAA-255 / R6): coaD (Q8DNE6)
- Streptococcus pneumoniae (strain CGSP14): coaD (B2IM47)
- Streptococcus pneumoniae (strain Hungary19A-6): coaD (B1I8S2)
- Streptococcus pneumoniae (strain JJA): coaD (C1CGQ1)
- Streptococcus pneumoniae (strain P1031): coaD (C1CMR5)
- Streptococcus pneumoniae (strain Taiwan19F-14): coaD (C1CTM3)
- Streptococcus pneumoniae serotype 19F (strain G54): coaD (B5E2G0)
- Streptococcus pneumoniae serotype 2 (strain D39 / NCTC 7466): coaD (Q04IK0)
- Streptococcus pneumoniae serotype 4 (strain ATCC BAA-334 / TIGR4): coaD (Q97NQ2)
- Streptococcus pyogenes serotype M1: coaD (P63821)
- Streptococcus pyogenes serotype M12 (strain MGAS2096): coaD (Q1JAS0)
- Streptococcus pyogenes serotype M12 (strain MGAS9429): coaD (Q1JKX1)
- Streptococcus pyogenes serotype M18 (strain MGAS8232): coaD (P63823)
- Streptococcus pyogenes serotype M2 (strain MGAS10270): coaD (Q1JFZ7)
- Streptococcus pyogenes serotype M28 (strain MGAS6180): coaD (Q48SJ5)
- Streptococcus pyogenes serotype M3 (strain ATCC BAA-595 / MGAS315): coaD (P0DA42)
- Streptococcus pyogenes serotype M3 (strain SSI-1): coaD (P0DA43)
- Streptococcus pyogenes serotype M4 (strain MGAS10750): coaD (Q1J5R2)
- Streptococcus pyogenes serotype M49 (strain NZ131): coaD (B5XMB5)
- Streptococcus pyogenes serotype M5 (strain Manfredo): coaD (A2RDJ7)
- Streptococcus pyogenes serotype M6 (strain ATCC BAA-946 / MGAS10394): coaD (Q5XAZ0)
- Streptococcus sanguinis (strain SK36): coaD (A3CLL0)
- Streptococcus suis (strain 05ZYH33): coaD (A4VX07)
- Streptococcus suis (strain 98HAH33): coaD (A4W3A8)
- Streptococcus uberis (strain ATCC BAA-854 / 0140J): coaD (B9DUX7)
- Streptomyces avermitilis (strain ATCC 31267 / DSM 46492 / JCM 5070 / NBRC 14893 / NCIMB 12804 / NRRL 8165 / MA-4680): coaD (Q82JT5)
- Streptomyces coelicolor (strain ATCC BAA-471 / A3(2) / M145): coaD (Q9ZBR1)
- Streptomyces griseus subsp. griseus (strain JCM 4626 / CBS 651.72 / NBRC 13350 / KCC S-0626 / ISP 5235): coaD (B1VYY6)
- Sus scrofa (Pig): COASY (Q8MIR4)
- Symbiobacterium thermophilum (strain DSM 24528 / JCM 14929 / IAM 14863 / T): coaD (Q67PG9)
- Synechococcus elongatus (strain ATCC 33912 / PCC 7942 / FACHB-805) (Anacystis nidulans R2): coaD (Q55235)
- Synechococcus sp. (strain ATCC 27144 / PCC 6301 / SAUG 1402/1) (Anacystis nidulans): coaD (Q5N092)
- Synechococcus sp. (strain CC9311): coaD (Q0IAF3)
- Synechococcus sp. (strain CC9605): coaD (Q3AJW3)
- Synechococcus sp. (strain CC9902): coaD (Q3AXV0)
- Synechococcus sp. (strain JA-2-3B'a(2-13)) (Cyanobacteria bacterium Yellowstone B-Prime): coaD (Q2JJM6)
- Synechococcus sp. (strain JA-3-3Ab) (Cyanobacteria bacterium Yellowstone A-Prime): coaD (Q2JRG2)
- Synechococcus sp. (strain RCC307): coaD (A5GT90)
- Synechococcus sp. (strain WH7803): coaD (A5GL79)
- Synechocystis sp. (strain ATCC 27184 / PCC 6803 / Kazusa): coaD (Q55435)
- Syntrophomonas wolfei subsp. wolfei (strain DSM 2245B / Goettingen): coaD (Q0AZ31)
- Syntrophotalea carbinolica (strain DSM 2380 / NBRC 103641 / GraBd1) (Pelobacter carbinolicus): coaD (Q3A423)
- Syntrophus aciditrophicus (strain SB): coaD (Q2LTS1)
- Teredinibacter turnerae (strain ATCC 39867 / T7901): coaD (C5BLM4)
- Thermoanaerobacter pseudethanolicus (strain ATCC 33223 / 39E) (Clostridium thermohydrosulfuricum): coaD (B0K9Z1)
- Thermoanaerobacter sp. (strain X514): coaD (B0K1X4)
- Thermobifida fusca (strain YX): coaD (Q47S81)
- Thermococcus gammatolerans (strain DSM 15229 / JCM 11827 / EJ3): coaD (C5A3G3)
- Thermococcus kodakarensis (strain ATCC BAA-918 / JCM 12380 / KOD1) (Pyrococcus kodakaraensis (strain KOD1)): coaD (Q5JHE8)
- Thermodesulfovibrio yellowstonii (strain ATCC 51303 / DSM 11347 / YP87): coaD (B5YK79)
- Thermomicrobium roseum (strain ATCC 27502 / DSM 5159 / P-2): coaD (B9L2B5)
- Thermoplasma acidophilum (strain ATCC 25905 / DSM 1728 / JCM 9062 / NBRC 15155 / AMRC-C165): coaD (Q9HIY2)
- Thermoplasma volcanium (strain ATCC 51530 / DSM 4299 / JCM 9571 / NBRC 15438 / GSS1): coaD (Q97BQ0)
- Thermosipho melanesiensis (strain DSM 12029 / CIP 104789 / BI429): coaD (A6LKD2)
- Thermosynechococcus vestitus (strain NIES-2133 / IAM M-273 / BP-1): coaD (Q8DJQ7)
- Thermotoga maritima (strain ATCC 43589 / DSM 3109 / JCM 10099 / NBRC 100826 / MSB8): coaD (Q9WZK0)
- Thermotoga neapolitana (strain ATCC 49049 / DSM 4359 / NBRC 107923 / NS-E): coaD (B9KAN6)
- Thermotoga petrophila (strain ATCC BAA-488 / DSM 13995 / JCM 10881 / RKU-1): coaD (A5IJ44)
- Thermotoga sp. (strain RQ2): coaD (B1L7W5)
- Thermus thermophilus (strain ATCC 27634 / DSM 579 / HB8): coaD (Q5SJS9)
- Thermus thermophilus (strain ATCC BAA-163 / DSM 7039 / HB27): coaD (Q72K87)
- Thioalkalivibrio sulfidiphilus (strain HL-EbGR7): coaD (B8GUN6)
- Thiobacillus denitrificans (strain ATCC 25259 / T1): coaD (Q3SLS2)
- Tolumonas auensis (strain DSM 9187 / NBRC 110442 / TA 4): coaD (C4L7W3)
- Treponema denticola (strain ATCC 35405 / DSM 14222 / CIP 103919 / JCM 8153 / KCTC 15104): coaD (Q73MY1)
- Treponema pallidum (strain DSM 117211 / Nichols): coaD (O83307)
- Treponema pallidum subsp. pallidum (strain SS14): coaD (B2S2N1)
- Trichodesmium erythraeum (strain IMS101): coaD (Q115H2)
- Tropheryma whipplei (strain TW08/27) (Whipple's bacillus): coaD (Q83I84)
- Tropheryma whipplei (strain Twist) (Whipple's bacillus): coaD (Q83FX9)
- Vesicomyosocius okutanii subsp. Calyptogena okutanii (strain HA): coaD (A5CX55)
- Vibrio atlanticus (strain LGP32) (Vibrio splendidus (strain Mel32)): coaD (B7VHL5)
- Vibrio campbellii (strain ATCC BAA-1116): coaD (A7MSN5)
- Vibrio cholerae serotype O1 (strain ATCC 39315 / El Tor Inaba N16961): coaD (Q9KVC4)
- Vibrio cholerae serotype O1 (strain ATCC 39541 / Classical Ogawa 395 / O395): coaD (A5F408)
- Vibrio cholerae serotype O1 (strain M66-2): coaD (C3LQI4)
- Vibrio parahaemolyticus serotype O3:K6 (strain RIMD 2210633): coaD (Q87T80)
- Vibrio vulnificus (strain CMCP6): coaD (Q8DDY6)
- Vibrio vulnificus (strain YJ016): coaD (Q7MPS0)
- Wigglesworthia glossinidia brevipalpis: coaD (Q8D2R5)
- Wolbachia pipientis subsp. Culex pipiens (strain wPip): coaD (B3CMX3)
- Wolbachia pipientis wMel: coaD (Q73HM7)
- Wolbachia sp. subsp. Brugia malayi (strain TRS): coaD (Q5GRI5)
- Wolbachia sp. subsp. Drosophila simulans (strain wRi): coaD (C0R2K8)
- Wolinella succinogenes (strain ATCC 29543 / DSM 1740 / CCUG 13145 / JCM 31913 / LMG 7466 / NCTC 11488 / FDC 602W) (Vibrio succinogenes): coaD (Q7M9X2)
- Xanthomonas campestris pv. campestris (strain 8004): coaD (Q4UVY5)
- Xanthomonas campestris pv. campestris (strain ATCC 33913 / DSM 3586 / NCPPB 528 / LMG 568 / P 25): coaD (Q8P857)
- Xanthomonas campestris pv. campestris (strain B100): coaD (B0RRP8)
- Xanthomonas citri pv. citri (strain 306): coaD (Q8PJK5)
- Xanthomonas euvesicatoria pv. vesicatoria (strain 85-10) (Xanthomonas campestris pv. vesicatoria): coaD (Q3BS23)
- Xanthomonas oryzae pv. oryzae (strain KACC10331 / KXO85): coaD (Q5GZV9)
- Xanthomonas oryzae pv. oryzae (strain MAFF 311018): coaD (Q2P2V0)
- Xanthomonas oryzae pv. oryzae (strain PXO99A): coaD (B2SIL3)
- Xylella fastidiosa (strain 9a5c): coaD (Q9PEP8)
- Xylella fastidiosa (strain M12): coaD (B0U1Z4)
- Xylella fastidiosa (strain M23): coaD (B2I7J1)
- Xylella fastidiosa (strain Temecula1 / ATCC 700964): coaD (Q87EM8)
- Yersinia enterocolitica serotype O:8 / biotype 1B (strain NCTC 13174 / 8081): coaD (A1JHR9)
- Yersinia pestis: coaD (Q8ZJN9)
- Yersinia pestis (strain Pestoides F): coaD (A4TSD3)
- Yersinia pestis bv. Antiqua (strain Angola): coaD (A9R678)
- Yersinia pestis bv. Antiqua (strain Antiqua): coaD (Q1C271)
- Yersinia pestis bv. Antiqua (strain Nepal516): coaD (Q1CD06)
- Yersinia pseudotuberculosis serotype I (strain IP32953): coaD (Q66GD2)
- Yersinia pseudotuberculosis serotype IB (strain PB1/+): coaD (B2JYN7)
- Yersinia pseudotuberculosis serotype O:1b (strain IP 31758): coaD (A7FCT8)
- Yersinia pseudotuberculosis serotype O:3 (strain YPIII): coaD (B1JQW9)
- Zymomonas mobilis subsp. mobilis (strain ATCC 31821 / ZM4 / CP4): coaD (Q9RME4)

This is EC 2.7.7.3, pantetheine-phosphate adenylyltransferase.
Other names: 3'-dephospho-CoA pyrophosphorylase; dephospho-CoA diphosphorylase; dephospho-CoA pyrophosphorylase; dephospho-coenzyme A pyrophosphorylase; phosphopantetheine adenylyltransferase; PPAT
Class: Transferases (EC 2.-.-.-) > Transferring phosphorus-containing groups (EC 2.7.-.-) > Nucleotidyltransferases (EC 2.7.7.-)
Comments:
- The enzyme from several bacteria (e.g. Escherichia coli, Bacillus subtilis and Haemophilus influenzae) has been shown to be bifunctional and also to possess the activity of EC 2.3.1.157. (part 2 of 2)
